SEED subsystem: Lactose and Galactose Uptake and Utilization

Functional roles, each with the reactions it catalyses.

UDP-glucose 4-epimerase (EC 5.1.3.2)
  rxn00214: UDP-glucose <=> UDP-galactose
  rxn00295: UDP-N-acetylglucosamine <=> UDP-N-acetyl-D-galactosamine
Galactose-1-phosphate uridylyltransferase (EC 2.7.7.10)
  rxn00355: UTP + H+ + D-Galactose 1-phosphate <=> PPi + UDP-galactose
Tagatose-6-phosphate kinase (EC 2.7.1.144)
  rxn01492: ATP + D-fructose-1-phosphate <=> ADP + H+ + D-fructose-1,6-bisphosphate
  rxn02314: ATP + D-Tagatose 6-phosphate <=> ADP + H+ + D-Tagatose 1,6-biphosphate
Tagatose 1,6-bisphosphate aldolase (EC 4.1.2.40)
  rxn00787: D-Tagatose 1,6-biphosphate <=> Glycerone-phosphate + Glyceraldehyde3-phosphate
Galactokinase (EC 2.7.1.6)
  rxn00808: ATP + Galactose <=> ADP + H+ + D-Galactose 1-phosphate
Beta-galactosidase (EC 3.2.1.23)
  rxn00816: H2O + LACT => D-Glucose + Galactose
Beta-galactosidase large subunit (EC 3.2.1.23)
  rxn00816: H2O + LACT => D-Glucose + Galactose
Beta-galactosidase small subunit (EC 3.2.1.23)
  rxn00816: H2O + LACT => D-Glucose + Galactose
Aldose 1-epimerase (EC 5.1.3.3)
  rxn01171: D-Glucose <=> beta-D-Glucose
6-phospho-beta-galactosidase (EC 3.2.1.85)
  rxn02332: H2O + Lactose-6-phosphate <=> beta-D-Glucose + 6-Phospho-D-galactose
Galactose-6-phosphate isomerase, LacA subunit (EC 5.3.1.26)
  rxn02318: 6-Phospho-D-galactose <=> D-Tagatose 6-phosphate
Galactose-6-phosphate isomerase, LacB subunit (EC 5.3.1.26)
  rxn02318: 6-Phospho-D-galactose <=> D-Tagatose 6-phosphate
Galactose/methyl galactoside ABC transport system, ATP-binding protein MglA (EC 3.6.3.17)
  rxn05162: H2O [inside] + ATP [inside] + Galactose [outside] => ADP [inside] + Phosphate [inside] + H+ [inside] + Galactose [inside]
Galactose/methyl galactoside ABC transport system, D-galactose-binding periplasmic protein MglB (TC 3.A.1.2.3)
  rxn05162: H2O [inside] + ATP [inside] + Galactose [outside] => ADP [inside] + Phosphate [inside] + H+ [inside] + Galactose [inside]
Galactose/methyl galactoside ABC transport system, permease protein MglC (TC 3.A.1.2.3)
  rxn05162: H2O [inside] + ATP [inside] + Galactose [outside] => ADP [inside] + Phosphate [inside] + H+ [inside] + Galactose [inside]
Lactose permease
  rxn10169: H+ [outside] + LACT [outside] <=> H+ [inside] + LACT [inside]
PTS system, lactose-specific IIA component (EC 2.7.1.69)
  rxn10865: Phosphoenolpyruvate [inside] + LACT [outside] => Pyruvate [inside] + Lactose-6-phosphate [inside]
PTS system, lactose-specific IIB component (EC 2.7.1.69)
  rxn10865: Phosphoenolpyruvate [inside] + LACT [outside] => Pyruvate [inside] + Lactose-6-phosphate [inside]
PTS system, lactose-specific IIC component (EC 2.7.1.69)
  rxn10865: Phosphoenolpyruvate [inside] + LACT [outside] => Pyruvate [inside] + Lactose-6-phosphate [inside]

Class: Carbohydrates > Di- and oligosaccharides